NTMT1
Organism: Homo sapiens

Complexes listed under this subunit:
NTMT1 x2 [PDB; PDB:2ex4, PDB:7u1m, PDB:7k3d, PDB:7ss1, PDB:6wh8]